MNXR171265: long-chain fatty acid adenylase/transferase FadD23

Reaction: holo-[(hydroxy)phthioceranic acid synthase] (MNXM1091059) + octadecanoate (MNXM236) + ATP (MNXM3) = octadecanoyl-[(hydroxy)phthioceranic acid synthase] (MNXM1091060) + diphosphate (MNXM11) + AMP (MNXM728294)
Not balanced or not checked.
Compounds:
- holo-[(hydroxy)phthioceranic acid synthase] (MNXM1091059; rheaG:15305)
- octadecanoate (MNXM236; chebi:25629), C18H35O2, charge -1, SMILES CCCCCCCCCCCCCCCCCC(=O)[O-]
- ATP (MNXM3; chebi:30616), C10H12N5O13P3, charge -4, SMILES NC1=NC=NC2=C1N=CN2[C@@H]1O[C@H](COP(=O)([O-])OP(=O)([O-])OP(=O)([O-])[O-])[C@@H](O)[C@H]1O
- octadecanoyl-[(hydroxy)phthioceranic acid synthase] (MNXM1091060; rheaG:15306)
- diphosphate (MNXM11; chebi:33019), HO7P2, charge -3, SMILES [H]OP(=O)([O-])OP(=O)([O-])[O-]
- AMP (MNXM728294; chebi:456215), C10H12N5O7P, charge -2, SMILES NC1=NC=NC2=C1N=CN2[C@@H]1O[C@H](COP(=O)([O-])[O-])[C@@H](O)[C@H]1O
EC numbers: 6.2.1.57 (long-chain fatty acid adenylase/transferase FadD23)

The same reaction in each source database:
- Rhea 59168: holo-[(hydroxy)phthioceranic acid synthase] + octadecanoate + ATP = octadecanoyl-[(hydroxy)phthioceranic acid synthase] + AMP + diphosphate
